(5Z,8Z,11Z,14Z)-eicosatetraenoate + reduced [NADPH--hemoprotein reductase] + O2 = 13-hydroxy-(5Z,8Z,11Z,14Z)-eicosatetraenoate + oxidized [NADPH--hemoprotein reductase] + H2O + H(+)
Rhea reaction RHEA:52292

Left side:
- (5Z,8Z,11Z,14Z)-eicosatetraenoate [arachidonate]: CHEBI:32395; formula C20H31O2, charge -1; SMILES CCCCC/C=C\C/C=C\C/C=C\C/C=C\CCCC(=O)[O-]
- reduced [NADPH--hemoprotein reductase]: GENERIC:11964; reactive part FMNH2 (CHEBI:57618)
- O2 [dioxygen]: CHEBI:15379; formula O2, charge 0; SMILES O=O
Right side:
- 13-hydroxy-(5Z,8Z,11Z,14Z)-eicosatetraenoate [13-HETE(1−)]: CHEBI:136524; formula C20H31O3, charge -1; SMILES CCCCC/C=C\C(O)/C=C\C/C=C\C/C=C\CCCC(=O)[O-]
- oxidized [NADPH--hemoprotein reductase]: GENERIC:11965; reactive part FMN (CHEBI:58210)
- H2O [water]: CHEBI:15377; formula H2O, charge 0; SMILES O
- H(+) [hydron]: CHEBI:15378; formula H, charge 1; SMILES [H+]
Reaction SMILES (left to right): CCCCC/C=C\C/C=C\C/C=C\C/C=C\CCCC(=O)[O-].CC1=C(C)C=C2C(=C1)NC1=C(NC(=O)NC1=O)N2C[C@H](O)[C@H](O)[C@H](O)COP(=O)([O-])[O-].O=O>>CCCCC/C=C\C(O)/C=C\C/C=C\C/C=C\CCCC(=O)[O-].CC1=C(C)C=C2C(=C1)/N=C1/C(=O)[N-]C(=O)N=C1N2C[C@H](O)[C@H](O)[C@H](O)COP(=O)([O-])[O-].[H]O[H].[H+]
Status: approved, chemically balanced.
General form of 1 reaction(s):
- (5Z,8Z,11Z,14Z)-eicosatetraenoate + reduced [NADPH--hemoprotein reductase] + O2 = 13(S)-hydroxy-(5Z,8Z,11Z,14Z)-eicosatetraenoate + oxidized [NADPH--hemoprotein reductase] + H2O + H(+) (RHEA:52508)

Enzymes curated in Swiss-Prot (15 proteins, 13 organisms):
- Homo sapiens (Human): CYP1A2, Cytochrome P450 1A2 (P05177; physiological direction left-to-right; experimental; PMID:9435160); CYP3A4, Cytochrome P450 3A4 (P08684; physiological direction left-to-right; experimental; PMID:9435160); CYP2C9, Cytochrome P450 2C9 (P11712; physiological direction left-to-right; experimental; PMID:9435160)
- Balaenoptera acutorostrata (Common minke whale) (Balaena rostrata): CYP1A2, Cytochrome P450 1A2 (Q3LFT9; physiological direction left-to-right; by similarity)
- Callithrix jacchus (White-tufted-ear marmoset) (Simia Jacchus): CYP1A2, Cytochrome P450 1A2 (O77810; physiological direction left-to-right; by similarity)
- Canis lupus familiaris (Dog) (Canis familiaris): CYP1A2, Cytochrome P450 1A2 (P56592; physiological direction left-to-right; by similarity)
- Cavia porcellus (Guinea pig): CYP1A2, Cytochrome P450 1A2 (Q64391; physiological direction left-to-right; by similarity)
- Felis catus (Cat) (Felis silvestris catus): CYP1A2, Cytochrome P450 1A2 (Q5KQT6; physiological direction left-to-right; by similarity)
- Macaca fascicularis (Crab-eating macaque) (Cynomolgus monkey): CYP1A2, Cytochrome P450 1A2 (O77809; physiological direction left-to-right; by similarity)
- Macaca fuscata fuscata (Japanese macaque): CYP1A2, Cytochrome P450 1A2 (Q4H4C3; physiological direction left-to-right; by similarity)
- Mesocricetus auratus (Golden hamster): CYP1A2, Cytochrome P450 1A2 (P24453; physiological direction left-to-right; by similarity)
- Mus musculus (Mouse): Cyp1a2, Cytochrome P450 1A2 (P00186; physiological direction left-to-right; by similarity)
- Oryctolagus cuniculus (Rabbit): CYP1A2, Cytochrome P450 1A2 (P00187; physiological direction left-to-right; by similarity)
- Pongo abelii (Sumatran orangutan) (Pongo pygmaeus abelii): CYP1A2, Cytochrome P450 1A2 (Q5RBQ1; physiological direction left-to-right; by similarity)
- Rattus norvegicus (Rat): Cyp1a2, Cytochrome P450 1A2 (P04799; physiological direction left-to-right; by similarity)

Literature: PMID:9435160
